idrapril
Oryctolagus cuniculus, Comparative Toxicogenomics Database, MeSH C076966

Idrapril results in decreased activity of protein:
- ACE (PMID 1383623)
